One subsystem of Haecon_GEMv05, a genome-scale metabolic model of Haemonchus contortus: 64 reactions and 40 genes.

1. MAR00931, EC 1.14.14.1
   arachidonate + H+ + NADPH + O2 -> 7-HETE + H2O + NADP+  (cytosol)
   Genes: V3C99_008127 or V3C99_012815 or V3C99_013232 or V3C99_013894 or V3C99_015041 or V3C99_015153

2. MAR00932, EC 1.14.14.1
   arachidonate + H+ + NADPH + O2 -> 8-HETE + H2O + NADP+  (cytosol)
   Genes: V3C99_008127 or V3C99_012815 or V3C99_013232 or V3C99_013894 or V3C99_015041 or V3C99_015153

3. MAR00933, EC 1.14.14.1
   arachidonate + H+ + NADPH + O2 -> 9-HETE + H2O + NADP+  (cytosol)
   Genes: V3C99_008127 or V3C99_012815 or V3C99_013232 or V3C99_013894 or V3C99_015041 or V3C99_015153

4. MAR00934, EC 1.14.14.1, 1.14.15.3
   arachidonate + H+ + NADPH + O2 -> 10-HETE + H2O + NADP+  (cytosol)
   Genes: V3C99_008127 or V3C99_012815 or V3C99_013232 or V3C99_013894 or V3C99_015041 or V3C99_015153

5. MAR00935, EC 1.14.14.1
   arachidonate + H+ + NADPH + O2 -> 11-HETE + H2O + NADP+  (cytosol)
   Genes: V3C99_008127 or V3C99_012815 or V3C99_013232 or V3C99_013894 or V3C99_015041 or V3C99_015153

6. MAR00936, EC 1.14.14.1
   arachidonate + H+ + NADPH + O2 -> 13-HETE + H2O + NADP+  (cytosol)
   Genes: V3C99_008127 or V3C99_012815 or V3C99_013232 or V3C99_013894 or V3C99_015041 or V3C99_015153

7. MAR00937, EC 1.14.14.1
   arachidonate + H+ + NADPH + O2 -> 16(R)-HETE + H2O + NADP+  (cytosol)
   Genes: V3C99_008127 or V3C99_012815 or V3C99_013232 or V3C99_013894 or V3C99_015041 or V3C99_015153

8. MAR00938, EC 1.14.14.1
   arachidonate + H+ + NADPH + O2 -> 17-HETE + H2O + NADP+  (cytosol)
   Genes: V3C99_008127 or V3C99_012815 or V3C99_013232 or V3C99_013894 or V3C99_015041 or V3C99_015153

9. MAR00939, EC 1.14.14.1
   arachidonate + H+ + NADPH + O2 -> 18-HETE + H2O + NADP+  (cytosol)
   Genes: V3C99_008127 or V3C99_012815 or V3C99_013232 or V3C99_013894 or V3C99_015041 or V3C99_015153

10. MAR00940, EC 1.14.14.1
   arachidonate + H+ + NADPH + O2 -> 19(S)-HETE + H2O + NADP+  (cytosol)
   Genes: V3C99_008127 or V3C99_012815 or V3C99_013232 or V3C99_013894 or V3C99_015041 or V3C99_015153

11. MAR00942, EC 1.14.14.1
   arachidonate + H+ + NADPH + O2 -> 5,6-EET + H2O + NADP+  (cytosol)
   Genes: V3C99_008127 or V3C99_012815 or V3C99_013232 or V3C99_013894 or V3C99_015041 or V3C99_015153

12. MAR00943, EC 1.14.14.1
   arachidonate + FADH2 + O2 -> 5,6-EET + FAD + H2O  (cytosol)
   Genes: V3C99_008127 or V3C99_012815 or V3C99_013232 or V3C99_013894 or V3C99_015041 or V3C99_015153
   Evidence: PMID 8651708

13. MAR00944, EC 1.14.14.1
   arachidonate + FADH2 + O2 -> 5,6-EET + FAD + H2O  (endoplasmic reticulum)
   Genes: V3C99_008127 or V3C99_012815 or V3C99_013232 or V3C99_013894 or V3C99_015041 or V3C99_015153
   Evidence: PMID 8651708

14. MAR00946, EC 1.14.14.1
   arachidonate + H+ + NADPH + O2 -> 8,9-EET + H2O + NADP+  (cytosol)
   Genes: V3C99_008127 or V3C99_012815 or V3C99_013232 or V3C99_013894 or V3C99_015041 or V3C99_015153

15. MAR00947, EC 1.14.14.1
   arachidonate + FADH2 + O2 -> 8,9-EET + FAD + H2O  (cytosol)
   Genes: V3C99_008127 or V3C99_012815 or V3C99_013232 or V3C99_013894 or V3C99_015041 or V3C99_015153
   Evidence: PMID 8651708

16. MAR00948, EC 1.14.14.1
   arachidonate + FADH2 + O2 -> 8,9-EET + FAD + H2O  (endoplasmic reticulum)
   Genes: V3C99_008127 or V3C99_012815 or V3C99_013232 or V3C99_013894 or V3C99_015041 or V3C99_015153
   Evidence: PMID 8651708

17. MAR00950, EC 1.14.14.1
   arachidonate + H+ + NADPH + O2 -> 11,12-EET + H2O + NADP+  (cytosol)
   Genes: V3C99_008127 or V3C99_012815 or V3C99_013232 or V3C99_013894 or V3C99_015041 or V3C99_015153

18. MAR01065, EC 1.1.1.35, 1.3.3.6, 2.3.1.154, 2.3.1.16, 3.1.2.2, 4.2.1.17, 5.1.99.4, 6.2.1.-
   11,12-EET + ATP + CoA + 2 H2O + NAD+ + O2 -> 9,10-epoxy-(6Z,12Z)-octadecadienoic acid + acetyl-CoA + AMP + H2O2 + NADH + PPi  (cytosol)
   Genes: V3C99_000507 or V3C99_002456 or V3C99_004001 or V3C99_004769 or V3C99_005832 or V3C99_007607 or V3C99_008969 or V3C99_009075 or V3C99_009717 or V3C99_013654 or V3C99_015552 or V3C99_017659 or V3C99_018939

19. MAR01066, EC 1.1.1.35, 1.3.3.6, 2.3.1.154, 2.3.1.16, 3.1.2.2, 4.2.1.17, 5.1.99.4, 6.2.1.-
   9,10-epoxy-(6Z,12Z)-octadecadienoic acid + ATP + CoA + 2 H2O + NAD+ + O2 -> 7,8-epoxy-(4Z,10Z)-hexadecadienoic acid + acetyl-CoA + AMP + 2 H+ + H2O2 + NADH + PPi  (cytosol)
   Genes: V3C99_000507 or V3C99_002456 or V3C99_004001 or V3C99_004769 or V3C99_005832 or V3C99_007607 or V3C99_008969 or V3C99_009075 or V3C99_009717 or V3C99_013654 or V3C99_015552 or V3C99_017659 or V3C99_018939

20. MAR01067, EC 1.1.1.35, 1.3.3.6, 2.3.1.154, 2.3.1.16, 3.1.2.2, 4.2.1.17, 5.1.99.4, 6.2.1.-
   7,8-epoxy-(4Z,10Z)-hexadecadienoic acid + ATP + CoA + 2 H2O + NAD+ + O2 -> 5,6-epoxy-(8Z)-tetradecenoic acid + acetyl-CoA + AMP + H2O2 + NADH + PPi  (cytosol)
   Genes: V3C99_000507 or V3C99_002456 or V3C99_004001 or V3C99_004769 or V3C99_005832 or V3C99_007607 or V3C99_008969 or V3C99_009075 or V3C99_009717 or V3C99_013654 or V3C99_015552 or V3C99_017659 or V3C99_018939

21. MAR00951, EC 1.14.14.1
   arachidonate + FADH2 + O2 -> 11,12-EET + FAD + H2O  (cytosol)
   Genes: V3C99_008127 or V3C99_012815 or V3C99_013232 or V3C99_013894 or V3C99_015041 or V3C99_015153
   Evidence: PMID 8651708

22. MAR00954, EC 1.14.14.1
   arachidonate + H+ + NADPH + O2 -> 14,15-EET + H2O + NADP+  (cytosol)
   Genes: V3C99_008127 or V3C99_012815 or V3C99_013232 or V3C99_013894 or V3C99_015041 or V3C99_015153

23. MAR01068, EC 1.1.1.35, 1.3.3.6, 2.3.1.154, 2.3.1.16, 3.1.2.2, 4.2.1.17, 5.1.99.4, 6.2.1.-
   14,15-EET + ATP + CoA + 2 H2O + NAD+ + O2 -> 12,13-epoxy-(6Z,9Z)-octadecadienoic acid + acetyl-CoA + AMP + H2O2 + NADH + PPi  (cytosol)
   Genes: V3C99_000507 or V3C99_002456 or V3C99_004001 or V3C99_004769 or V3C99_005832 or V3C99_007607 or V3C99_008969 or V3C99_009075 or V3C99_009717 or V3C99_013654 or V3C99_015552 or V3C99_017659 or V3C99_018939

24. MAR01069, EC 1.1.1.35, 1.3.3.6, 2.3.1.154, 2.3.1.16, 3.1.2.2, 4.2.1.17, 5.1.99.4, 6.2.1.-
   12,13-epoxy-(6Z,9Z)-octadecadienoic acid + ATP + CoA + 2 H2O + NAD+ + O2 -> 10,11-epoxy-(4Z,7Z)-hexadecadienoic acid + acetyl-CoA + AMP + 2 H+ + H2O2 + NADH + PPi  (cytosol)
   Genes: V3C99_000507 or V3C99_002456 or V3C99_004001 or V3C99_004769 or V3C99_005832 or V3C99_007607 or V3C99_008969 or V3C99_009075 or V3C99_009717 or V3C99_013654 or V3C99_015552 or V3C99_017659 or V3C99_018939

25. MAR01070, EC 1.1.1.35, 1.3.3.6, 2.3.1.154, 2.3.1.16, 3.1.2.2, 4.2.1.17, 5.1.99.4, 6.2.1.-
   10,11-epoxy-(4Z,7Z)-hexadecadienoic acid + ATP + CoA + H+ + 2 H2O + NAD+ + O2 -> 8,9-epoxy-(5Z)-tetradecenoic acid + acetyl-CoA + AMP + H2O2 + NADH + PPi  (cytosol)
   Genes: V3C99_000507 or V3C99_002456 or V3C99_004001 or V3C99_004769 or V3C99_005832 or V3C99_007607 or V3C99_008969 or V3C99_009075 or V3C99_009717 or V3C99_013654 or V3C99_015552 or V3C99_017659 or V3C99_018939

26. MAR00955, EC 1.14.14.1
   arachidonate + FADH2 + O2 -> 14,15-EET + FAD + H2O  (cytosol)
   Genes: V3C99_008127 or V3C99_012815 or V3C99_013232 or V3C99_013894 or V3C99_015041 or V3C99_015153
   Evidence: PMID 8651708

27. MAR00956, EC 1.14.14.1
   arachidonate + FADH2 + O2 -> 14,15-EET + FAD + H2O  (endoplasmic reticulum)
   Genes: V3C99_008127 or V3C99_012815 or V3C99_013232 or V3C99_013894 or V3C99_015041 or V3C99_015153
   Evidence: PMID 8651708

28. Glutathione: 5-HPETE oxidoreductase, EC 1.11.1.9
   5(S)-HPETE + 2 GSH -> 5(S)-HETE + GSSG + H2O  (mitochondria)
   Genes: V3C99_006421 or V3C99_007942

29. Carbonyl Reductase (NADPH), EC 1.1.1.184
   5(S)-HETE + NADP+ <-> H+ + NADPH + 5-oxo-ETE  (mitochondria)
   Genes: V3C99_007878
   Evidence: PMID 1326548, 7929234

30. Arachidonate 12-Lipoxygenase, EC 1.13.11.31
   O2 + 2 5-oxo-ETE -> 2 5-oxo-12-HETE  (mitochondria)
   Evidence: PMID 1326548, 7929234

31. Carbonyl Reductase (NADPH), EC 1.1.1.184
   leukotriene B4 + NADP+ <-> H+ + NADPH + 5-oxo-12-HETE  (mitochondria)
   Genes: V3C99_007878
   Evidence: PMID 1326548, 7929234

32. MAR00980, EC 1.1.1.184
   5,12-DiHETE + NADP+ <-> 5-oxo-12-HETE + H+ + NADPH  (cytosol)
   Genes: V3C99_007878
   Evidence: PMID 7929234, 1326548

33. MAR00979
   5-oxo-12-HETE <-> 5-oxo-6-trans-LTB4  (cytosol)
   Evidence: PMID 1326548, 7929234

34. (15S)-15-Hydroxy-5,8,11-cis-13-trans-icosatetraenoate:NADP+ 15-oxidoreductase, EC 1.1.1.232
   15(S)-HETE + NADP+ -> 15-oxoETE + H+ + NADPH  (cytosol)

35. (15S)-15-Hydroxy-5,8,11-cis-13-trans-icosatetraenoate:NAD+ 15-oxidoreductase, EC 1.1.1.232
   15(S)-HETE + NAD+ -> 15-oxoETE + H+ + NADH  (cytosol)

36. MAR00992, EC 1.14.14.1
   11,12,15-THETA <-> 15H-11,12-EETA + H2O  (cytosol)
   Genes: V3C99_008127 or V3C99_012815 or V3C99_013232 or V3C99_013894 or V3C99_015041 or V3C99_015153

37. MAR00991, EC 1.14.14.1
   15(S)-HPETE <-> 15H-11,12-EETA  (cytosol)
   Genes: V3C99_008127 or V3C99_012815 or V3C99_013232 or V3C99_013894 or V3C99_015041 or V3C99_015153

38. MAR00994, EC 1.14.14.1
   11,14,15-THETA <-> 11h-14,15-EETA + H2O  (cytosol)
   Genes: V3C99_008127 or V3C99_012815 or V3C99_013232 or V3C99_013894 or V3C99_015041 or V3C99_015153

39. MAR00993, EC 1.14.14.1
   11h-14,15-EETA <-> 15(S)-HPETE  (cytosol)
   Genes: V3C99_008127 or V3C99_012815 or V3C99_013232 or V3C99_013894 or V3C99_015041 or V3C99_015153

40. Glutathione: 15-HPETE oxidoreductase, EC 1.11.1.9
   15(S)-HETE + GSSG + H2O <-> 15(S)-HPETE + 2 GSH  (cytosol)
   Genes: V3C99_006421 or V3C99_007942

41. Glutathione: 5-HPETE oxidoreductase, EC 1.11.1.9
   5(S)-HPETE + 2 GSH -> 5(S)-HETE + GSSG + H2O  (cytosol)
   Genes: V3C99_006421 or V3C99_007942

42. MAR00973, EC 1.1.1.184
   5(S)-HETE + NADP+ <-> 5-oxo-ETE + H+ + NADPH  (cytosol)
   Genes: V3C99_007878
   Evidence: PMID 1326548, 7929234

43. MAR01050, EC 2.5.1.18
   GSH + hepoxilin A3 <-> hepoxilin A3-c  (cytosol)
   Genes: V3C99_001285 or V3C99_002273 or V3C99_008196 or V3C99_010488 or V3C99_011365 or V3C99_011366 or V3C99_011368 or V3C99_011369 or V3C99_011370 or V3C99_011371 or V3C99_011372 or V3C99_018865
   Evidence: PMID 9755286

44. MAR01040
   12(S)-HETE + NADP+ -> 12-oxoETE + H+ + NADPH  (cytosol)

45. 12-HPETE hydroxymutase, EC 5.4.4.-
   12(S)-HPETE <-> hepoxilin B3  (cytosol)

46. Hepoxilin B3 hydrolase
   H2O + hepoxilin B3 <-> trioxilin B3  (cytosol)

47. 12-HPETE hydroxymutase, EC 1.11.1.9
   12(S)-HPETE <-> hepoxilin A3  (cytosol)
   Genes: V3C99_006421 or V3C99_007942
   Evidence: PMID 9837935, 3942774, 2377602, 10224163

48. 12-HPETE hydroxymutase, EC 1.11.1.9
   12(S)-HPETE <-> hepoxilin A3  (extracellular)
   Genes: V3C99_006421 or V3C99_007942
   Evidence: PMID 9837935, 3942774, 2377602, 10224163

49. 12-HPETE hydroxymutase, EC 1.11.1.9
   12(S)-HPETE <-> hepoxilin A3  (peroxisome)
   Genes: V3C99_006421 or V3C99_007942
   Evidence: PMID 9837935, 3942774, 2377602, 10224163

50. MAR01054, EC 2.5.1.18
   GSH + hepoxilin A3 <-> hepoxilin A3-c  (peroxisome)
   Genes: V3C99_001285 or V3C99_002273 or V3C99_008196 or V3C99_010488 or V3C99_011365 or V3C99_011366 or V3C99_011368 or V3C99_011369 or V3C99_011370 or V3C99_011371 or V3C99_011372 or V3C99_018865
   Evidence: PMID 9755286

51. 12-HPETE hydroxymutase, EC 1.11.1.9
   12(S)-HPETE <-> hepoxilin A3  (endoplasmic reticulum)
   Genes: V3C99_006421 or V3C99_007942
   Evidence: PMID 9837935, 3942774, 2377602, 10224163

52. MAR01053, EC 2.5.1.18
   GSH + hepoxilin A3 <-> hepoxilin A3-c  (endoplasmic reticulum)
   Genes: V3C99_001285 or V3C99_002273 or V3C99_008196 or V3C99_010488 or V3C99_011365 or V3C99_011366 or V3C99_011368 or V3C99_011369 or V3C99_011370 or V3C99_011371 or V3C99_011372 or V3C99_018865
   Evidence: PMID 9755286

53. MAR01074, EC 1.3.1.-
   12(S)-HETE + H+ + NADH <-> 12-hetre + NAD+  (cytosol)
   Genes: V3C99_001435 or V3C99_013360

54. MAR01079, EC 3.5.1.99
   arachidonate + glycerol + 5 H+ -> 2 H2O + noladin-ether  (cytosol)
   Genes: V3C99_009992 or V3C99_009994

55. MAR03015, EC 3.1.2.2, 3.1.2.22
   arachidonyl-CoA + H2O -> arachidonate + CoA + H+  (peroxisome)
   Genes: V3C99_003195 or V3C99_003238 or V3C99_017659
   Evidence: PMID 10092594, 6151837

56. Unspecific Monooxygenase, EC 1.14.14.1
   arachidonate + FADH2 + O2 -> FAD + H2O + 11,12-EET  (endoplasmic reticulum)
   Genes: V3C99_008127 or V3C99_012815 or V3C99_013232 or V3C99_013894 or V3C99_015041 or V3C99_015153
   Evidence: PMID 8651708

57. Carbonyl Reductase (NADPH), EC 1.1.1.184
   NADP+ + 5(S)-HETE <-> H+ + NADPH + 5-oxo-ETE  (peroxisome)
   Genes: V3C99_007878
   Evidence: PMID 1326548, 7929234

58. Arachidonate 12-Lipoxygenase, EC 1.13.11.31
   O2 + 2 5-oxo-ETE -> 2 5-oxo-12-HETE  (peroxisome)
   Evidence: PMID 1326548, 7929234

59. Carbonyl Reductase (NADPH), EC 1.1.1.184
   leukotriene B4 + NADP+ <-> H+ + NADPH + 5-oxo-12-HETE  (peroxisome)
   Genes: V3C99_007878
   Evidence: PMID 1326548, 7929234

60. Leukotriene-B4 20-Monooxygenase, EC 1.14.13.30
   H+ + leukotriene B4 + NADPH + O2 -> 5,12,20-TriHETE + H2O + NADP+  (cytosol)
   Evidence: PMID 10224163, 2377602, 9837935

61. Glutathione Peroxidase, EC 1.11.1.9
   12(S)-HPETE <-> hepoxilin A3  (mitochondria)
   Genes: V3C99_006421
   Evidence: PMID 10224163, 2377602, 3942774, 9837935

62. Glutathione Transferase, EC 2.5.1.18
   GSH + hepoxilin A3 <-> hepoxilin A3-c  (mitochondria)
   Genes: V3C99_018865
   Evidence: PMID 9755286

63. Arachidonate 12-Lipoxygenase, EC 1.13.11.31
   O2 + 2 5(S)-HETE -> 2 leukotriene B4  (nucleus)
   Evidence: PMID 1326548, 7929234

64. Arachidonate 12-Lipoxygenase, EC 1.13.11.31
   O2 + 2 5(S)-HETE -> 2 leukotriene B4  (peroxisome)
   Evidence: PMID 1326548, 7929234

Subsystem: Arachidonic acid metabolism